GMP biosynthesis in Streptococcus pyogenes serotype M28 (strain MGAS6180)

Class: Purine metabolism

Sub-pathway: GMP from XMP (L-Gln route)
Step 1 of 1: GMP synthase [glutamine-hydrolyzing], gene guaA (M28_Spy0891), UniProt Q48TF6, EC 6.3.5.2
  XMP + L-glutamine + ATP + H2O = GMP + L-glutamate + AMP + diphosphate + 2 H(+) [RHEA:11680]
  Evidence for the pathway: by sequence model
